PHO4 regulon (part 2 of 2)
Saccharomyces cerevisiae S288c, YEASTRACT+

Systematic name: YFR034C
Product: phosphate-sensing transcription factor PHO4
Targets: 2544 genes: 289 with DNA binding evidence, 2405 with expression evidence, 150 with both
Sign: positive means that the factor raises the gene's expression

SAT4, ADP1, PGK1, SRD1, HSP30, BUD5, ARE1, THR4, HCM1, ABP1, CDC50, GIT1, RDS1, AAD3, PHO13, BRE4, WHI4, HBT1, SEC31, RBS1, USO1, KNH1, NPC2, GPM2, RPN4,
MAF1, KCS1, ENA5, ENA2, ENA1, TPI1, PPH3, RAD55, VTC5, DNF2, YDR109C, STB3, HSP42, AHA1, ADR1, AMD2, VHS1, HSP78, AKR1, PHM6, MRX10, RSC3, TFB1, SWA2, YPR1,
SHE9, URH1, APT2, PPN1, TOM1, STP1, YDR476C, PHO8, KRE2, SAM2, HLR1, YEL077C, RMD6, DLD3, GLY1, SPF1, GTT3, MNN1, GPA2, GAL83, MIG3, YER034W, PHM8, SAH1, ACA1,
HOM3, HIS1, FCY2, HMF1, GPP2, VHR2, VTC1, YER076C, SER3, SSA4, BOI2, FTR1, UBP3, SPT2, CHD1, RAD24, ECM32, ISC10, YER186C, YRF1-2, VTC2, ATG18, PHO4, HXK2, SDT1,
CLG1, MIG2, RAD54, AMS1, ARO2, HSF1, SGF73, ALG2, YGL039W, CWH41, PMA1, CUL3, MSP1, GSC2, ERG25, YGR079W, PDC6, CLB1, BTN2, ECL1, RTS3, ERG1, RNR4, TDH3, ZPR1,
PHO81, YHB1, PFK1, ENO1, TAF1, YRF1-3, YHL012W, OSH7, ERG11, YHR033W, INM1, PCL5, HXT1, HXT5, SFB3, GEP4, KIC1, CDC12, YHR112C, SPL2, ARO9, SPS100, DSE2, SKG6, KEL1,
ENO2, ROF1, OYE2, YHR210C, FLO5, PHO12, CSS1, VHS2, QDR1, RPI1, AVT7, SER33, PCI8, GPP1, SYG1, MET30, PDR11, DAL81, MGA2, LYS1, YIR042C, HSP150, INO1, SNA3, ROQ1,
MRS3, PHO86, NCA3, VTC4, TDH2, CAL4, YJR015W, TAH11, PTK2, CBF1, HOC1, BNA2, IME1, ECM27, JHD2, EFM3, MET5, HMS2, DAL5, MNN4, PTK1, SPE1, PIR1, MYO3, PMU1,
HOT13, TEF4, MUD2, LHS1, BLI1, FBA1, MMO1, PHD1, SPC42, IXR1, PAN3, BCH2, UTH1, TRK2, CCP1, SIS2, MTD1, SIR1, YLL066C, YLL053C, AQY2, HSP104, SSA2, SFI1, PPR1,
PML1, UBR2, SMF3, PDC1, NRS1, ERG3, SMC4, ICT1, YLR108C, AHP1, TIS11, PUT1, DPH5, MDL1, PBA1, TUB4, CPR6, ECM22, BNA5, PDR8, BOP2, STT4, CDA1, CIS1, VAC14,
UTP21, VIP1, INA1, MAG2, IMD3, ERO1, ERG13, PHO84, GTR1, UFO1, CFF1, FPR3, AMD1, UBX2, ERG6, MVP1, PLB1, HXT2, SEC59, MSN2, SUB1, FET3, ADH3, SPG4, RPL15B,
YMR122C, DLT1, SWP1, PAH1, DDR48, HSC82, YMR187C, ICY1, PFK2, ERG12, DML1, PEP5, MLO1, YMR253C, GFD1, TPS3, YMR265C, RSN1, ATR2, HSH155, TDA1, ADH2, YMR320W, VNX1, SKP2,
CLA4, CAF120, ATX1, FOL1, GIS2, ATG2, LAP3, CNM67, SQS1, PPN2, YNL208W, YNL190W, INN1, DMA2, TCB2, APJ1, MLF3, RNH201, SUN4, YDJ1, POR1, VAC7, ARK1, SIS1, PHO91,
ARE2, MVD1, FRE4, YNR068C, BSC5, COS10, ENB1, HPF1, PFK27, ALR1, MSN1, NDJ1, ADH1, ATG19, MET22, MAM3, GPD2, GAL11, OPI10, CMK2, PLB3, IZH2, SGT2, STI1, MSA1,
ISN1, YRR1, DDP1, LCB4, PEX27, MCA1, KIN4, DFR1, HRK1, TPO4, MOD5, YOR283W, MPD1, CPA1, SPS4, SFG1, PDR10, KRE5, TYE7, PYK2, YRF1-7, KAR9, PLC1, ATG41, HSP82,
NEW1, GRE1, FMP40, LEA1, HRR25, NAB3, CUP9, SET6, YPL150W, RNY1, GDE1, SSE1, RLM1, YPL088W, GCR1, ALD6, LEE1, VTC3, CTF19, TIP41, ROX1, ASA1, YLH47, YPR127W, TPO3,
CUR1, MET16, BSP1, SEC23, OPT2, COX1, AI1, AI2, AI3, AI4, AI5_ALPHA, CDC19, SSA1, EFB1, VPS8, FLO1, PHO11, MIX23, TEL1, AST1, PRS4, SKT5, YEL1, NTH2, FLR1,
YBR027C, YPK3, RKM3, REG2, TIP1, HSP26, PFF1, TAX4, PRY1, TDH1, RTT101, AIM22, NSP1, KAR2, YAR009C, YCL019W, YCR024C-B, YDR034C-D, YBL005W-B, RDN18-2, RDN25-2, YDR034C-C, YDR098C-B, YDR098C-A, SNR17B,
YDR170W-A, YDR210C-C, YDR210W-A, YDR261C-C, YDR316W-B, YDR316W-A, YDR365W-B, YDR365W-A, LYS20, YER160C, YER138C, ITS2-1, YER137C-A, YER159C-A, YFL002W-A, YGR161C-D, SNR17A, YGR027W-B, YGR038C-A, YGR038C-B, YAR010C, YGR027W-A, YGR161C-C, RDN58-2, YJR027W,
YJR028W, YJR026W, YLR157C-B, RDN37-2, YLR035C-A, YLR154C-G, YLR157C-A, YLR227W-B, YLR227W-A, YLR256W-A, YLR410W-A, YML045W, YML039W, YML040W, YMR045C, YNL284C-A, YNL284C-B, YNL054W-A, YOL103W-B, YOL103W-A, YOR032W-A, YOR142W-B, YOR142W-A, ITS1-1, YOR192C-A,
YOR343W-B, YOR343W-A, YPL257W-A, YPL257W-B, YPR158C-D, YPR137C-B, YPR137C-A, YPR158C-C, YPR158W-A, YBL005W-A, YBR012W-A, 15S_RRNa, 21S_RRNa, SNR5, YBR012W-B, YCL020W, YDR210C-D, YDR210W-B, YDR261C-D, YDR261W-A, YDR261W-B, YFL002W-B, YGR161W-A, YGR161W-B, YHR214C-B,
YHR214C-C, YHR214C-D, YJR029W, YLR410W-B, YML045W-A, YMR046C, YMR050C, YMR051C, YNL054W-B, YOR192C-B, YOR192C-C, YPR158W-B, SCR1, YBL100W-A, YBL100W-B, YPR145C-A, RDN58-1, RDN18-1, RDN25-1

RNA-seq analysis - WT vs TF Deletion (indirect evidence; He 2017, PMID 28485712). Strain K699. Condition: Grown in phosphate-free SC medium (Phosphate starvation) at 30°C with shaking. All transcriptional profiling experiments were done in the pho80∆ background. Transcription factor gene deletion. Genes positively regulated (569):
FLO9, PHO3, PHO5, PBY1, FES1, SPP381, ICS2, AMN1, TOS1, PGI1, MCM7, PRP5, ALG7, ARO4, PPS1, DPB3, PAF1, YBR287W, PHO89, MAL33, MGR1, PDI1, ATG22, HIS4, CIT2,
SAT4, ADP1, PGK1, SRD1, HSP30, BUD5, ARE1, THR4, HCM1, ABP1, CDC50, GIT1, RDS1, AAD3, PHO13, BRE4, WHI4, HBT1, SEC31, RBS1, USO1, KNH1, NPC2, GPM2, RPN4,
MAF1, KCS1, ENA5, ENA2, ENA1, TPI1, PPH3, RAD55, VTC5, DNF2, YDR109C, STB3, HSP42, AHA1, ADR1, AMD2, VHS1, HSP78, AKR1, PHM6, MRX10, RSC3, TFB1, SWA2, YPR1,
SHE9, URH1, APT2, PPN1, TOM1, STP1, YDR476C, PHO8, KRE2, SAM2, HLR1, YEL077C, RMD6, DLD3, GLY1, SPF1, GTT3, MNN1, GPA2, GAL83, MIG3, YER034W, PHM8, SAH1, ACA1,
HOM3, HIS1, FCY2, HMF1, GPP2, VHR2, VTC1, YER076C, SER3, SSA4, BOI2, FTR1, UBP3, SPT2, CHD1, RAD24, ECM32, ISC10, YER186C, YRF1-2, VTC2, ATG18, PHO4, HXK2, SDT1,
CLG1, MIG2, RAD54, AMS1, ARO2, HSF1, SGF73, ALG2, YGL039W, CWH41, PMA1, CUL3, MSP1, GSC2, ERG25, YGR079W, PDC6, CLB1, BTN2, ECL1, RTS3, ERG1, RNR4, TDH3, ZPR1,
PHO81, YHB1, PFK1, ENO1, TAF1, YRF1-3, YHL012W, OSH7, ERG11, YHR033W, INM1, PCL5, HXT1, HXT5, SFB3, GEP4, KIC1, CDC12, YHR112C, SPL2, ARO9, SPS100, DSE2, SKG6, KEL1,
ENO2, ROF1, OYE2, YHR210C, FLO5, PHO12, CSS1, VHS2, QDR1, RPI1, AVT7, SER33, PCI8, GPP1, SYG1, MET30, PDR11, DAL81, MGA2, LYS1, YIR042C, HSP150, INO1, SNA3, ROQ1,
MRS3, PHO86, NCA3, VTC4, TDH2, CAL4, YJR015W, TAH11, PTK2, CBF1, HOC1, BNA2, IME1, ECM27, JHD2, EFM3, MET5, HMS2, DAL5, MNN4, PTK1, SPE1, PIR1, MYO3, PMU1,
HOT13, TEF4, MUD2, LHS1, BLI1, FBA1, MMO1, PHD1, SPC42, IXR1, PAN3, BCH2, UTH1, TRK2, CCP1, SIS2, MTD1, SIR1, YLL066C, YLL053C, AQY2, HSP104, SSA2, SFI1, PPR1,
PML1, UBR2, SMF3, PDC1, NRS1, ERG3, SMC4, ICT1, YLR108C, AHP1, TIS11, PUT1, DPH5, MDL1, PBA1, TUB4, CPR6, ECM22, BNA5, PDR8, BOP2, STT4, CDA1, CIS1, VAC14,
UTP21, VIP1, INA1, MAG2, IMD3, ERO1, ERG13, PHO84, GTR1, UFO1, CFF1, FPR3, AMD1, UBX2, ERG6, MVP1, PLB1, HXT2, SEC59, MSN2, SUB1, FET3, ADH3, SPG4, RPL15B,
YMR122C, DLT1, SWP1, PAH1, DDR48, HSC82, YMR187C, ICY1, PFK2, ERG12, DML1, PEP5, MLO1, YMR253C, GFD1, TPS3, YMR265C, RSN1, ATR2, HSH155, TDA1, ADH2, YMR320W, VNX1, SKP2,
CLA4, CAF120, ATX1, FOL1, GIS2, ATG2, LAP3, CNM67, SQS1, PPN2, YNL208W, YNL190W, INN1, DMA2, TCB2, APJ1, MLF3, RNH201, SUN4, YDJ1, POR1, VAC7, ARK1, SIS1, PHO91,
ARE2, MVD1, FRE4, YNR068C, BSC5, COS10, ENB1, HPF1, PFK27, ALR1, MSN1, NDJ1, ADH1, ATG19, MET22, MAM3, GPD2, GAL11, OPI10, CMK2, PLB3, IZH2, SGT2, STI1, MSA1,
ISN1, YRR1, DDP1, LCB4, PEX27, MCA1, KIN4, DFR1, HRK1, TPO4, MOD5, YOR283W, MPD1, CPA1, SPS4, SFG1, PDR10, KRE5, TYE7, PYK2, YRF1-7, KAR9, PLC1, ATG41, HSP82,
NEW1, GRE1, FMP40, LEA1, HRR25, NAB3, CUP9, SET6, YPL150W, RNY1, GDE1, SSE1, RLM1, YPL088W, GCR1, ALD6, LEE1, VTC3, CTF19, TIP41, ROX1, ASA1, YLH47, YPR127W, TPO3,
CUR1, MET16, BSP1, SEC23, OPT2, COX1, AI1, AI2, AI3, AI4, AI5_ALPHA, CDC19, SSA1, EFB1, VPS8, FLO1, PHO11, MIX23, TEL1, AST1, PRS4, SKT5, YEL1, NTH2, FLR1,
YBR027C, YPK3, RKM3, REG2, TIP1, HSP26, PFF1, TAX4, PRY1, TDH1, RTT101, AIM22, NSP1, KAR2, YAR009C, YCL019W, YCR024C-B, YDR034C-D, YBL005W-B, RDN18-2, RDN25-2, YDR034C-C, YDR098C-B, YDR098C-A, SNR17B,
YDR170W-A, YDR210C-C, YDR210W-A, YDR261C-C, YDR316W-B, YDR316W-A, YDR365W-B, YDR365W-A, LYS20, YER160C, YER138C, ITS2-1, YER137C-A, YER159C-A, YFL002W-A, YGR161C-D, SNR17A, YGR027W-B, YGR038C-A, YGR038C-B, YAR010C, YGR027W-A, YGR161C-C, RDN58-2, YJR027W,
YJR028W, YJR026W, YLR157C-B, RDN37-2, YLR035C-A, YLR154C-G, YLR157C-A, YLR227W-B, YLR227W-A, YLR256W-A, YLR410W-A, YML045W, YML039W, YML040W, YMR045C, YNL284C-A, YNL284C-B, YNL054W-A, YOL103W-B, YOL103W-A, YOR032W-A, YOR142W-B, YOR142W-A, ITS1-1, YOR192C-A,
YOR343W-B, YOR343W-A, YPL257W-A, YPL257W-B, YPR158C-D, YPR137C-B, YPR137C-A, YPR158C-C, YPR158W-A, YBL005W-A, YBR012W-A, 15S_RRNa, 21S_RRNa, SNR5, YBR012W-B, YCL020W, YDR210C-D, YDR210W-B, YDR261C-D, YDR261W-A, YDR261W-B, YFL002W-B, YGR161W-A, YGR161W-B, YHR214C-B,
YHR214C-C, YHR214C-D, YJR029W, YLR410W-B, YML045W-A, YMR046C, YMR050C, YMR051C, YNL054W-B, YOR192C-B, YOR192C-C, YPR158W-B, SCR1, YBL100W-A, YBL100W-B, YPR145C-A, RDN58-1, RDN18-1, RDN25-1

RNA-seq analysis - WT vs TF Deletion (indirect evidence; He 2017, PMID 28485712). Strain K699. Condition: 100 ml of cell culture grown to OD600nm (600 nm) of 1.5. Genes negatively regulated (588):
CBP6, MRPL36, TPS1, AGP2, ATG42, MRPS9, ARA1, RPS6B, YPC1, MBA1, RPS9B, RIM2, OM14, MRPS5, RIB5, MIC12, MRPL27, MIC10, YCL042W, GLK1, ILV6, MRPL32, RPS14A, RBK1, IMG1,
IMG2, SHR3, HEM3, RTN2, MRPL11, GGC1, RPL35A, RPL41A, INH1, RPL35B, RPL41B, STF1, RPP1B, YDL124W, HEM25, SRP14, YDL085C-A, MDH3, RPL31A, YET3, RPS29B, PSA1, MRP10, TSC13, ATP16,
YRB1, RPS11A, PST2, ARO3, BAP3, AIM7, RPS13, IPT1, TPS2, SED1, MRX14, MRPL1, VBA4, HOM2, MSS116, COX20, MRPL7, MET32, EXG2, MTH1, DPP1, MHR1, CPR5, OMS1, DAD4,
MRPL35, MRPS28, HXT7, HXT6, MRP1, VPS74, BCS1, ATO3, MRP20, ADE8, STE14, RPL12B, DYN2, CYM1, RPS17B, RPS18A, MRPL28, CWC21, IZH1, RSM28, ITR1, RPL37B, PLM2, EMI1, GRX2,
EMI2, QCR7, HSP31, PCM1, RML2, CYC7, ANP1, VMA3, RIP1, URA3, CHO1, YPT31, MXR1, RSM18, PIC2, RPL34A, PET117, RPS24A, MRX1, RAD51, RPS8B, COX15, GCG1, FMP10, HSP12,
YFR006W, IRC7, VEL1, MNT2, ADH4, ZRT1, MTO1, COX13, COX4, TPN1, SUA5, RPL9A, MRF1, YGL138C, RPL1B, RSM23, RPS2, RMD9, RPL28, RPB9, MNP1, HEM2, PNC1, RPL24A, LEU1,
DPC29, RPS25A, RPL26B, MUP1, VHT1, MRPL25, MRP13, RPL11B, PIL1, CTT1, SHY1, RPS23A, PHB1, RPL24B, CCM1, NSR1, MRPS35, MSM1, CBP4, TIM13, QCR9, CRH1, PCT1, TRX2, RSM27,
MRPL9, PET54, SMI1, BNS1, PHB2, NAS6, LSC2, MTM1, BGL2, BIO2, COS6, RPS20, LAG1, QCR10, TIM10, SOD2, RPL27A, ARG4, RPS27B, MAS2, SLT2, FSH1, COX6, FYV4, RTC3,
GAR1, PAL2, RPL42B, CHS7, MRPL6, SOL3, GND1, EGD2, MDM31, UTP9, BAT1, CRG1, IMD2, COA1, GUT2, OM45, QDR2, HIS5, COX5B, RSM25, AIM19, SEC28, SPO22, MAM33, RPS24B,
RPL34B, BCY1, YKE4, TIM44, RPL2B, STS1, MRS1, DAL3, OPT1, PEX2, SOP4, RPS14B, RPS22A, RPL39, SWE1, MNN5, ATP12, RPL17B, QCR8, TPK1, FMP33, FAR1, FBP26, TIM17, RPS21B,
YJL132W, MDV1, PRM10, YJL107C, PAM16, MRPL49, MAD3, CYR1, MET3, BNA1, CYC1, MIR1, RPL43B, YUH1, RSM26, URA8, IBA57, RPS4A, BAT2, SRY1, MIA40, MST1, ACP1, ZRT3, KDX1,
RPS27A, RSM22, MCR1, SDH1, SDH3, MRPL31, CMC1, OAC1, SBA1, HAP4, GFA1, CWP2, CWP1, MBR1, YKL091C, CYT2, MDH1, YNK1, YET1, MSN4, SFK1, UGP1, MFI2, ATP7, MRT4,
RPL14A, MET14, MIC60, GAP1, RPS21A, KTR2, PAM17, TRZ1, MRPL20, SRL3, SRP40, PTR2, RPL40B, MHT1, TPO1, COX17, PAM18, RPL15A, COX12, AFB1, SHM2, MEF1, RPL10, HOG1, YLR152C,
MAS1, RPS31, UPS2, TFS1, SAM1, MSS51, QRI5, LIP2, SSP120, SYM1, CQD2, GSY2, RPS28B, NEJ1, RPS30A, GUF1, ATP14, MRPL15, RPL38, RPS25B, RPP0, RPL26A, DIC1, ADE13, RPS29A,
COX8, MRPL4, RPS1A, FPR4, COX14, MSC1, NAB6, COQ5, TSL1, RPM2, ATP18, TCB3, DAK1, RPS1B, NTE1, RRN11, RCF1, RPS18B, YML6, RPS17A, APT1, PPZ1, MRPL39, GLO1, MIX17,
ADI1, MRPL3, ARG7, TVP18, YTA12, SNZ1, PGM2, ADE17, NCW1, RPS16A, NDE1, LDO45, AIM36, MRPS8, MRPS17, RPL36A, YMR196W, MRPL44, RPS10B, ZRC1, GAD1, COX7, TIF11, PPA2, SCS7,
AEP2, MRPL33, ADE4, YMR315W, ADH6, FET4, ATP11, MRPS18, RPS19B, RPL18B, MRPL10, MET2, GOR1, RTC4, MRPL17, SUI1, MRPL19, YNL184C, RPS3, MRPL22, MDG1, PSD1, RPL42A, YGP1, MEP2,
NAM9, TOM22, ESBP6, TOM70, RPC19, DBP2, MIC27, MSK1, TOM7, AQR1, COX5A, YIP3, HHT2, MRP7, CIT1, NRM1, TIM23, MRPL50, MRPS12, RSM19, MRX15, HOL1, YNR065C, ZPS1, FRE7,
GRE2, YGK3, RPL25, SMF1, RPS19A, RPL18A, SKM1, ZEO1, COQ3, ATP19, SDH5, RCL1, TSR3, HSP10, HMS1, TOM6, RPL3, CYT1, RPS7A, RAS1, LEU9, IDH2, MDM32, SPP2, PET123,
PNS1, RPS28A, GAC1, RPS30B, TUF1, MRM1, GEP3, RPB8, MGE1, RPL33B, SRL1, YPK9, RPS10A, FAA1, SNC2, YOR342C, PUT4, MSC6, CIR2, SCP1, RPS12, YOR387C, SAM3, ATP15, DIP5,
CLN2, RPL36B, YPL245W, RPL1A, CBP3, POS5, RTC6, MRPL40, COX10, PEP4, RPL33A, ODC1, COX11, RPL5, MRP51, CAR1, MSD1, MSY1, RPS6A, YDC1, ATP4, UBP16, TIM50, GRX5, KTR6,
ISM1, LSP1, ULA1, ATP20, YOP1, GLN1, MSF1, OPY2, TMH18, MRPL51, RPL11A, CTR1, RPS23B, TOM5, TAZ1, NCE102, RHO1, MRP2, QCR2, BDH1, FLC2, GCV3, FUN14, ADE1, SFT2,
BNA4, RPL32, RPL23A, RPS8A, CMC2, TOD6, COR1, MRPL16, PET9, HTA2, ECM15, COQ1, GRX7, CHS3, HMT1, PDX3, SCO1, ATP3, TCM62, YBR053C, YRO2, MRX18, BAP2, MIS1, ARG2,
MRPL8, IRC8, UBX6, COQ21, YER053C-A, LSO2, YHR050W-A, CMI7, GIP2, COA2, AAP1, RUF23, MEO1

RNA-seq analysis - WT vs TF Deletion (indirect evidence; He 2017, PMID 28485712). Strain K699. Condition: Grown in phosphate-free SC medium (Phosphate starvation) at 30°C with shaking. All transcriptional profiling experiments were done in the pho80∆ background. Transcription factor gene deletion. Genes negatively regulated (588):
CBP6, MRPL36, TPS1, AGP2, ATG42, MRPS9, ARA1, RPS6B, YPC1, MBA1, RPS9B, RIM2, OM14, MRPS5, RIB5, MIC12, MRPL27, MIC10, YCL042W, GLK1, ILV6, MRPL32, RPS14A, RBK1, IMG1,
IMG2, SHR3, HEM3, RTN2, MRPL11, GGC1, RPL35A, RPL41A, INH1, RPL35B, RPL41B, STF1, RPP1B, YDL124W, HEM25, SRP14, YDL085C-A, MDH3, RPL31A, YET3, RPS29B, PSA1, MRP10, TSC13, ATP16,
YRB1, RPS11A, PST2, ARO3, BAP3, AIM7, RPS13, IPT1, TPS2, SED1, MRX14, MRPL1, VBA4, HOM2, MSS116, COX20, MRPL7, MET32, EXG2, MTH1, DPP1, MHR1, CPR5, OMS1, DAD4,
MRPL35, MRPS28, HXT7, HXT6, MRP1, VPS74, BCS1, ATO3, MRP20, ADE8, STE14, RPL12B, DYN2, CYM1, RPS17B, RPS18A, MRPL28, CWC21, IZH1, RSM28, ITR1, RPL37B, PLM2, EMI1, GRX2,
EMI2, QCR7, HSP31, PCM1, RML2, CYC7, ANP1, VMA3, RIP1, URA3, CHO1, YPT31, MXR1, RSM18, PIC2, RPL34A, PET117, RPS24A, MRX1, RAD51, RPS8B, COX15, GCG1, FMP10, HSP12,
YFR006W, IRC7, VEL1, MNT2, ADH4, ZRT1, MTO1, COX13, COX4, TPN1, SUA5, RPL9A, MRF1, YGL138C, RPL1B, RSM23, RPS2, RMD9, RPL28, RPB9, MNP1, HEM2, PNC1, RPL24A, LEU1,
DPC29, RPS25A, RPL26B, MUP1, VHT1, MRPL25, MRP13, RPL11B, PIL1, CTT1, SHY1, RPS23A, PHB1, RPL24B, CCM1, NSR1, MRPS35, MSM1, CBP4, TIM13, QCR9, CRH1, PCT1, TRX2, RSM27,
MRPL9, PET54, SMI1, BNS1, PHB2, NAS6, LSC2, MTM1, BGL2, BIO2, COS6, RPS20, LAG1, QCR10, TIM10, SOD2, RPL27A, ARG4, RPS27B, MAS2, SLT2, FSH1, COX6, FYV4, RTC3,
GAR1, PAL2, RPL42B, CHS7, MRPL6, SOL3, GND1, EGD2, MDM31, UTP9, BAT1, CRG1, IMD2, COA1, GUT2, OM45, QDR2, HIS5, COX5B, RSM25, AIM19, SEC28, SPO22, MAM33, RPS24B,
RPL34B, BCY1, YKE4, TIM44, RPL2B, STS1, MRS1, DAL3, OPT1, PEX2, SOP4, RPS14B, RPS22A, RPL39, SWE1, MNN5, ATP12, RPL17B, QCR8, TPK1, FMP33, FAR1, FBP26, TIM17, RPS21B,
YJL132W, MDV1, PRM10, YJL107C, PAM16, MRPL49, MAD3, CYR1, MET3, BNA1, CYC1, MIR1, RPL43B, YUH1, RSM26, URA8, IBA57, RPS4A, BAT2, SRY1, MIA40, MST1, ACP1, ZRT3, KDX1,
RPS27A, RSM22, MCR1, SDH1, SDH3, MRPL31, CMC1, OAC1, SBA1, HAP4, GFA1, CWP2, CWP1, MBR1, YKL091C, CYT2, MDH1, YNK1, YET1, MSN4, SFK1, UGP1, MFI2, ATP7, MRT4,
RPL14A, MET14, MIC60, GAP1, RPS21A, KTR2, PAM17, TRZ1, MRPL20, SRL3, SRP40, PTR2, RPL40B, MHT1, TPO1, COX17, PAM18, RPL15A, COX12, AFB1, SHM2, MEF1, RPL10, HOG1, YLR152C,
MAS1, RPS31, UPS2, TFS1, SAM1, MSS51, QRI5, LIP2, SSP120, SYM1, CQD2, GSY2, RPS28B, NEJ1, RPS30A, GUF1, ATP14, MRPL15, RPL38, RPS25B, RPP0, RPL26A, DIC1, ADE13, RPS29A,
COX8, MRPL4, RPS1A, FPR4, COX14, MSC1, NAB6, COQ5, TSL1, RPM2, ATP18, TCB3, DAK1, RPS1B, NTE1, RRN11, RCF1, RPS18B, YML6, RPS17A, APT1, PPZ1, MRPL39, GLO1, MIX17,
ADI1, MRPL3, ARG7, TVP18, YTA12, SNZ1, PGM2, ADE17, NCW1, RPS16A, NDE1, LDO45, AIM36, MRPS8, MRPS17, RPL36A, YMR196W, MRPL44, RPS10B, ZRC1, GAD1, COX7, TIF11, PPA2, SCS7,
AEP2, MRPL33, ADE4, YMR315W, ADH6, FET4, ATP11, MRPS18, RPS19B, RPL18B, MRPL10, MET2, GOR1, RTC4, MRPL17, SUI1, MRPL19, YNL184C, RPS3, MRPL22, MDG1, PSD1, RPL42A, YGP1, MEP2,
NAM9, TOM22, ESBP6, TOM70, RPC19, DBP2, MIC27, MSK1, TOM7, AQR1, COX5A, YIP3, HHT2, MRP7, CIT1, NRM1, TIM23, MRPL50, MRPS12, RSM19, MRX15, HOL1, YNR065C, ZPS1, FRE7,
GRE2, YGK3, RPL25, SMF1, RPS19A, RPL18A, SKM1, ZEO1, COQ3, ATP19, SDH5, RCL1, TSR3, HSP10, HMS1, TOM6, RPL3, CYT1, RPS7A, RAS1, LEU9, IDH2, MDM32, SPP2, PET123,
PNS1, RPS28A, GAC1, RPS30B, TUF1, MRM1, GEP3, RPB8, MGE1, RPL33B, SRL1, YPK9, RPS10A, FAA1, SNC2, YOR342C, PUT4, MSC6, CIR2, SCP1, RPS12, YOR387C, SAM3, ATP15, DIP5,
CLN2, RPL36B, YPL245W, RPL1A, CBP3, POS5, RTC6, MRPL40, COX10, PEP4, RPL33A, ODC1, COX11, RPL5, MRP51, CAR1, MSD1, MSY1, RPS6A, YDC1, ATP4, UBP16, TIM50, GRX5, KTR6,
ISM1, LSP1, ULA1, ATP20, YOP1, GLN1, MSF1, OPY2, TMH18, MRPL51, RPL11A, CTR1, RPS23B, TOM5, TAZ1, NCE102, RHO1, MRP2, QCR2, BDH1, FLC2, GCV3, FUN14, ADE1, SFT2,
BNA4, RPL32, RPL23A, RPS8A, CMC2, TOD6, COR1, MRPL16, PET9, HTA2, ECM15, COQ1, GRX7, CHS3, HMT1, PDX3, SCO1, ATP3, TCM62, YBR053C, YRO2, MRX18, BAP2, MIS1, ARG2,
MRPL8, IRC8, UBX6, COQ21, YER053C-A, LSO2, YHR050W-A, CMI7, GIP2, COA2, AAP1, RUF23, MEO1

RNA-seq analysis - WT vs TF Deletion (indirect evidence; PMID 37380138). Strain BY4741. Condition: Grown overnight at 30 °C in phosphate-free YNB medium supplemented with 7.2 mM potassium phosphate (pH 5.8), 20 mg/L histidine, leucine, methionine, and uracil, and 50 mM KCl, then used to inoculate 50 mL cultures at OD620 = 0.1 and grown at 30 °C, 180 rpm to OD620 = 0.5. Transcription factor gene deletion. Genes negatively regulated (273):
YAL065C, EXO84, PCH2, HPC2, MTC4, KRR1, PMP1, FIG2, SSB1, NRP1, NOP14, TRM3, DBP10, NRG1, MAK21, PDC2, RRP8, RLI1, TMN2, VBA4, FIN1, ACL4, SLY1, RAD9, PCF11,
HEL2, RTT103, MCM21, HKR1, LCD1, AGE1, SIT1, SRB4, RPS8B, NUP157, KAP123, DSE1, PMD1, PET122, MIL1, STE2, CDC4, NIC96, FZF1, ADE57, ROK1, YGL149W, PRP43, LSG1, KAP122,
PUF4, YGR025W, ADE6, GCD2, NOP7, NUP57, UTP8, ENP2, FYV8, ELP2, GPI1, KEL2, SDA1, EFG1, RNH70, SCW4, EFM1, NPR3, YHR020W, STE12, TRA1, KIC1, SET1, SPC97, FLO5,
TMA108, ASG1, MET18, RPI1, SHQ1, UTP25, SDS3, ULP2, SSM4, HIS6, MPH1, DAL81, SET2, JJJ2, DAS1, RPA34, UTP10, GSH1, BCK1, MRX12, URB2, BFA1, TOR1, DAN4, COS5,
LOS1, FAS1, LST4, LTV1, NUP100, NUP120, DEF1, MMO1, TTI1, IXR1, URB1, RSC4, SET3, TIF1, UTP30, YKR073C, TRZ1, SRP40, PTR2, FLO10, AYT1, YLL054C, RIX7, IRC19, YLL032C,
SFI1, MNL2, SHM2, REA1, APC2, DIP2, YLR161W, NOP56, CRR1, ECM22, DBP9, YLR287C, STT4, SGD1, ADE13, VID22, CSR1, IKI3, STE23, VPS33, SFP1, INA1, ECM30, RIF2, NUP188,
UTP14, RPM2, TDA9, WAR1, TCB3, PSP2, SPT5, ERB1, NAM7, ECM16, POM152, RTP1, GCV2, SGS1, GUA1, RRP5, PSE1, MDJ2, EMW1, MCK1, FOL1, CRS1, RAP1, WHI3, NOP13,
ALF1, KRE33, SPC98, TCB2, PUB1, AGA1, PUL4, YNR066C, PPM2, DIS3, ALG6, UTP23, DFG16, HMS1, RAT1, SKI7, TGL5, RIO1, ADE2, ARP8, MSB1, NOC2, RET1, CAF20, YOR302W,
NOP58, RPA190, SOG2, PRT1, VIK1, FAS2, NEW1, RSA1, ATG29, UME1, NAN1, KAP120, BEM3, MOT1, NOP4, RRP12, AEP3, RPA135, NTO1, SRO7, YPR089W, YPR096C, ISR1, AXL1, ORC4,
MMS1, RPC82, BRN1, NUP170, AAR2, KIP1, SAS3, RRT1, URA7, STU1, UTP20, KAP104, RPG1, MIS1, SRS2, NUP82, IRC8, MTR4, NSP1, YDR210W-A, YFL002W-A, YGR027W-A, YGR109W-B, YGR109W-A, YIL082W-A,
YJR028W, YLR035C-A, YLR256W-A, YLR410W-A, YNL054W-A, SLO1, YOR142W-B, YOR142W-A, YOR192C-A, YPR137C-A, YPR158W-A, YBL005W-A, YBL008W-A, YDR210W-B, YDR261W-A, YDR261W-B, YFL002W-B, YGR161W-A, YHR214C-C, YML045W-A, YMR051C, YNCN0008C, SRG1

RNA-seq analysis - WT vs TF Deletion (indirect evidence; PMID 37380138). Strain BY4741. Condition: Grown overnight at 30 °C in phosphate-free YNB medium supplemented with 7.2 mM potassium phosphate (pH 5.8), 20 mg/L histidine, leucine, methionine, and uracil, and 50 mM KCl, then used to inoculate 50 mL cultures at OD620 = 0.1 and grown at 30 °C, 180 rpm to OD620 = 0.5. Transcription factor gene deletion. Genes positively regulated (512):
SND3, RAD16, TPS1, ARA1, RPS6B, MET8, OM14, RCF3, MIC12, MRPL37, MRPL27, MIC10, KTA1, GRX1, MXR2, YCP4, MAK31, RPS14A, MATALPHA2, TAH1, SOL2, ERS1, PTC6, COS7, SOR2,
AIM6, OST4, FMP45, RPL35A, RPL41A, UGX2, SFA1, CRD1, RPL35B, RPL41B, STF1, RPP1B, HNT1, TMA17, YDL085C-A, RPP1A, RPL31A, YET3, COX9, RPS29B, MRP10, PRM7, BSC1, GPD1, GPM2,
GRX6, YDL009C, DAD1, MIX14, TPI1, EMC10, AIM7, RPS13, TFB5, SSS1, TVP15, MRPL1, RUB1, SPC19, YDR209C, AHA1, SPR28, MRPL7, PHM6, MGP12, DAD4, TIM11, SEM1, SDH6, RPP2B,
RVS167, DYN2, RPS17B, TSA2, PHO8, CWC21, RPL37B, SMT3, EMI1, GRX2, HPA3, PRB1, CYC7, UTR4, TIM9, SBH2, PRO3, EDC2, PHM8, RPL34A, PET117, GPP2, VTC1, RPS24A, YOS1,
PUP3, SSA4, RPL23B, RPS26B, YER152C, BMH1, LAM5, HSP12, AUA1, YFH7, LSB3, RPL29, QCR6, PHO4, IRC6, RPN12, HXK1, ADH4, ZRT1, OST5, BOL2, SIP2, EMP24, YIP4, RPS26A,
CUP2, SCS3, GPG1, MLC1, RPL28, YGL088W, MMS2, ALG13, PNC1, HOP2, RPL30, SCL1, STF2, UGA1, RPS25A, ACB1, UFD1, FMP48, SPT4, GID10, YGR079W, RPL11B, THI4, CLC1, TIM13,
YCH1, TRX2, BNS1, MPC3, ENO1, GND2, GUT1, TIM10, RPL27A, YSC84, RPS27B, VMA10, DOG2, SMF2, CUP1-2, NOP10, SAE3, RTC3, PAL2, GRE3, APE4, YHR130C, SPL2, YHR138C, RPL42B,
RPC10, REC104, MPC2, YHR180W, ERG9, RPN10, PHO12, COA1, OM45, COX5B, SGA1, FIS1, ARC15, YIL055C, RPL34B, PKP1, APQ12, YKE4, YIR016W, MRS1, DCG1, DAL3, IRC24, GTT1, YIR042C,
REE1, NCE101, ELO1, RPL39, RFA3, FMP33, TIM17, RPS21B, PHO86, PRM10, YJL107C, VTC4, PET191, APS2, MOG1, TMH11, RPL43B, SFC1, SOD1, YJR142W, MIA40, FAT3, NNR2, MRPL31, MTC2,
CWP2, CWP1, YNK1, YET1, MDM35, AIM26, GPX1, ARC19, SFT1, RPL14A, MRP17, VPS51, FMP46, HFL1, RPS21A, PCK1, COF1, LDB18, UBI4, EMC6, COX17, TRX1, RPL22A, ICT1, MIM2,
AHP1, TML25, RKM5, RNH203, TFS1, RPL37A, UPS1, NCW2, QRI5, CPR6, COA4, YLR225C, CDC42, SSP120, SYM1, TMA7, ECI1, RPS30A, COQ11, UBC12, RPL38, TMA10, RPS25B, CIS1, DIC1,
RPS29A, BLS1, ATG23, COX14, MSC1, PHO84, CUE4, ATP18, HUG1, SPC2, CAT2, RPS17A, ERV25, MRPL39, MIX17, HXT2, FMS1, YET2, SDD2, YMR090W, YMR103C, REC114, YMR141C, PAI3, ADD37,
MRPL24, RPL36A, YMR206W, RPS10B, COA6, HOR7, MLO1, MRPL33, LIP1, DIA1, YMR316C-A, COS1, SNZ2, AAD14, ZIM17, BXI1, RPS19B, RIM21, HCH1, GOR1, ALP1, ATX1, SUI1, YNL208W, NNR1,
YNL194C, MDG1, RPL42A, NSG2, LSM7, MPF1, FPR1, MSK1, HHF2, YNL019C, PBI2, CSE2, ATP23, EGO4, MRPS12, RSM19, MSO1, BIO4, MAN2, PAU6, PFK27, RPL25, RPS19A, MPD2, MHF1,
PHM7, ATP19, THI20, RRT8, RPP2A, MIM1, CMK2, RPB11, HSP10, TOM6, TMC1, YOR062C, RPS7A, YOR097C, OST2, BAG7, MRPL23, PUP1, PNS1, DDP1, RPS28A, DCS2, RPS30B, GSP2, IES4,
RCN2, RBL2, RDL1, RDL2, RPS10A, BIL1, YOR338W, UBC11, SNX3, HAP5, ALD4, YOR385W, ATP15, RPL36B, HUT1, VMA11, SSO1, FMP40, FLC1, UIP4, PEP4, RPL33A, SPO19, YDC1, ATP4,
ALD6, ERG10, VTC3, PDH1, REC8, YOP1, RPL43A, FCY1, RDS3, PRE2, PIS1, THI22, NAT3, RPS23B, TOM5, RHO1, MRP2, SMX3, MLC2, SNR83, SNR86, BDH1, AIM2, BOL3, GCV3,
ERV46, FUN26, NTG1, FUN14, MST28, SFT2, RPL32, SCS22, RPL23A, PRX1, CMC2, ECM13, RPL19B, HTA2, ECM15, RCR1, UGA2, HHT1, YBR013C, YBR032W, FIG1, RFS1, YBR053C, MRX18, TSC3,
ALG14, HSP26, YBR085C-A, YJL068C, DLS1, MRPL8, COA3, ECM19, COQ21, EGO2, YDR003W-A, SNR19, SNR17B, IMP21, MIN10, SNR17A, SOE1, RUF5-2, YGR240C-A, SNR11, CMI7, DPI8, LLP1, YKL068W-A, YLR264C-A,
YLR285C-A, SNR189, NME1, ERI1, GIP2, SNR10, AMK1, MNC1, SNR30, SNR31, SNR32, SNR33, SNR35, SNR36, SNR42, SNR43, SNR55, SNR67, SNR77, SUF7, YGR161W-C, YNCB0016W, YNCD0003W, YNCP0017C, YNCO0011W,
YNCG0002C, RPR1, SCR1, RUF20, WIP1, MEO1, RDT1, YGL194C-A, YLR146W-A, YPR145C-A, YPR170W-B, YHR054C-B
